OptFlux repository model iMG746: Tetrahydramethanopterin Biosynthesis
Organism: an organism that the file does not name
17 reactions and 5 genes.

reaction | equation | compartment | EC | gene rule | PMID
beta ribofuranosylaminobenzene 5 phosphate synthase | 4-Aminobenzoate + H + 5-Phospho-alpha-D-ribose-1-diphosphate → 4-B-D-ribofuranosyl-aminobenzene-5-phosphate + CO2 + Diphosphate | cytoplasm | - | Mbar_A0806 or Mbar_A1222 | -
7 8 dihydropteroate synthase methanopterin | 6-hydroxymethyl-dihydropterin-pyrophosphate + 4-B-D-ribofuranosyl-aminobenzene-5-phosphate + H → 7-8-dihydropterin-6-ylmethyl-4-B-D-ribofuranosyl-aminobenzene-5-phosphate + Diphosphate | cytoplasm | - | Mbar_A1077 or Mbar_A2125 | -
tetrahydromethanopterin synthesis reaction 9 | 7-8-dihydropterin-6-ylmethyl-4-B-D-ribofuranosyl-aminobenzene-5-phosphate + coenzyme-ferredoxin-420-2-reduced → 7-8-dihydropterin-6-ylmethyl-1-4-aminophenyl-1-deoxy-D-ribitol-5-phosphate + coenzyme-ferredoxin-420-2-oxidized + H | cytoplasm | - | - | -
tetrahydromethanopterin synthesis reaction 10 | 7-8-dihydropterin-6-ylmethyl-1-4-aminophenyl-1-deoxy-D-ribitol-5-phosphate + H2O → 7-8-dihydropterin-6-ylmethyl-1-4-aminophenyl-1-deoxy-D-ribitol + Phosphate | cytoplasm | - | - | -
tetrahydromethanopterin synthesis reaction 11 | 7-8-dihydropterin-6-ylmethyl-1-4-aminophenyl-1-deoxy-D-ribitol + 5-Phospho-alpha-D-ribose-1-diphosphate ⇌ 7-8-dihydropterin-6-ylmethyl-1-4-aminophenyl-1-deoxy-5-1-A-D-ribofuranosyl-5-phosphate-D-ribitol + Diphosphate | cytoplasm | - | - | -
tetrahydromethanopterin synthesis reaction 12 | ATP + 7-8-dihydropterin-6-ylmethyl-1-4-aminophenyl-1-deoxy-5-1-A-D-ribofuranosyl-5-phosphate-D-ribitol → ADP + 7-8-dihydropterin-6-ylmethyl-1-4-aminophenyl-1-deoxy-5-1-A-D-ribofuranosyl-5-diphosphate-D-ribitol | cytoplasm | - | - | -
tetrahydromethanopterin synthesis reaction 13 | ATP + 7-8-dihydropterin-6-ylmethyl-1-4-aminophenyl-1-deoxy-5-1-A-D-ribofuranosyl-5-diphosphate-D-ribitol → ADP + 7-8-dihydropterin-6-ylmethyl-1-4-aminophenyl-1-deoxy-5-1-A-D-ribofuranosyl-5-triphosphate-D-ribitol | cytoplasm | - | - | -
tetrahydromethanopterin synthesis reaction 14 | S-2-Hydroxyglutarate + 7-8-dihydropterin-6-ylmethyl-1-4-aminophenyl-1-deoxy-5-1-A-D-ribofuranosyl-5-triphosphate-D-ribitol → didemethylated-7-8-dihydromethanopterin + Diphosphate | cytoplasm | - | - | -
tetrahydromethanopterin synthesis reaction 15 | S-Adenosyl-L-methionine + didemethylated-7-8-dihydromethanopterin → S-Adenosyl-L-homocysteine + H + monomethylated-7-8-dihydromethanoterin | cytoplasm | - | - | -
tetrahydromethanopterin synthesis reaction 16 | S-Adenosyl-L-methionine + monomethylated-7-8-dihydromethanoterin → S-Adenosyl-L-homocysteine + 7-8-dihydromethanopterin + H | cytoplasm | - | - | -
dihydromethanoterin reductase | coenzyme-ferredoxin-420-2-reduced + 7-8-dihydromethanopterin → coenzyme-ferredoxin-420-2-oxidized + 5-6-7-8-tetrahydromethanopterin + H | cytoplasm | - | - | -
tetrahydromethanopterin glutamate lyase ATP | ATP + L-Glutamate + 5-6-7-8-tetrahydromethanopterin → ADP + tetrahydrosarcinapterin + H + Phosphate | cytoplasm | - | Mbar_A3203 | -
tetrahydromethanopterin glutamate lyase GTP | L-Glutamate + GTP + 5-6-7-8-tetrahydromethanopterin → GDP + tetrahydrosarcinapterin + H + Phosphate | cytoplasm | - | Mbar_A3203 | -
7 8 dihydronepterin 2 3 cyclicphosphate hydrolase | 7-8-dihydronepterin-2-3-cyclicphosphate + H2O → Dihydroneopterin-monophosphate + H | cytoplasm | - | - | -
Dihydroneopterin monophosphate dephosphorylase | Dihydroneopterin-monophosphate + H2O → Dihydroneopterin + Phosphate | cytoplasm | 3.6.1, 3.6.1.- | - | -
dihydroneopterin aldolase | Dihydroneopterin → 6-hydroxymethyl-dihydropterin + Glycolaldehyde + H | cytoplasm | - | - | -
6 hydroxymethyl dihydropterin pyrophosphokinase | 6-hydroxymethyl-dihydropterin + ATP → 6-hydroxymethyl-dihydropterin-pyrophosphate + AMP + H | cytoplasm | 2.7.6.3 | - | -

Genes: Mbar_A0806, Mbar_A1222, Mbar_A1077, Mbar_A2125, Mbar_A3203